Glycoprotein IIb/IIIa

Organism: Homo sapiens

Subunits:
Integrin alpha-IIb (ITGA2B, UniProt P08514). Integrin alpha-IIb/beta-3 is a receptor for fibronectin, fibrinogen, plasminogen, prothrombin, thrombospondin and vitronectin. It recognizes the sequence R-G-D in a wide array of ligands. It recognizes the sequence H-H-L-G-G-G-A-K-Q-A-G-D-V in fibrinogen gamma chain. Following activation integrin alpha- IIb/beta-3 brings about platelet/platelet interaction through binding of soluble fibrinogen. This step leads to rapid platelet aggregation which physically plugs ruptured endothelial cell surface
Integrin beta-3 (ITGB3, UniProt P05106)

Regulation:
Abciximab inhibits (-) Glycoprotein IIb/IIIa
Fibrinogen activates (+) Glycoprotein IIb/IIIa
von Willebrand Factor activates (+) Glycoprotein IIb/IIIa
Eptifibatide inhibits (-) Glycoprotein IIb/IIIa
Tirofiban inhibits (-) Glycoprotein IIb/IIIa